MNXR143434: Ceramide Glucosyltransferase

Reaction: UDP (MNXM1102128) + Glucocerebroside (homo sapiens) (MNXM5169) = Ceramide (homo sapiens) (MNXM1103817) + UDP-alpha-D-glucose (MNXM1364019)
Not balanced or not checked.
Compounds:
- UDP (MNXM1102128; chebi:58223), C9H11N2O12P2, charge -3, SMILES O=C1C=CN([C@@H]2O[C@H](COP(=O)([O-])OP(=O)([O-])[O-])[C@@H](O)[C@H]2O)C(=O)N1
- Glucocerebroside (homo sapiens) (MNXM5169; biggM:gluside_hs), C25H46NO8*, charge 0, SMILES [*]C(=O)N[C@@H](COC1O[C@H](CO)[C@@H](O)[C@H](O)[C@H]1O)[C@H](O)C=CCCCCCCCCCCCCC
- Ceramide (homo sapiens) (MNXM1103817; biggM:crm_hs), C19H36NO3*, charge 0, SMILES [*]C(=O)N[C@@H](CO)[C@H](O)/C=C/CCCCCCCCCCCCC
- UDP-alpha-D-glucose (MNXM1364019; chebi:58885), C15H22N2O17P2, charge -2, SMILES O=C1C=CN([C@@H]2O[C@H](COP(=O)([O-])OP(=O)([O-])O[C@H]3O[C@H](CO)[C@@H](O)[C@H](O)[C@H]3O)[C@@H](O)[C@H]2O)C(=O)N1

The same reaction in each source database:
- BiGG HMR_0761 (Ceramide Glucosyltransferase): H+ + UDP C9H11N2O12P2 + Glucocerebroside (homo sapiens) = UDPglucose + Ceramide (homo sapiens)
- BiGG UGCG (Ceramide glucosyltransferase): H+ + Glucocerebroside (homo sapiens) + UDP C9H11N2O12P2 = Ceramide (homo sapiens) + UDPglucose
